Relations of Homo sapiens SPIDR in Comparative Toxicogenomics Database, through Pathway Commons
Pathway Commons computed the links between genes from records about chemicals. Many just mean that two genes share a chemical or a treatment in the cited papers.

SPIDR has its state changed by AQP7 [PMID 11972053, 32406909]; AQP9 [PMID 11972053, 19341753, 32406909]; AS3MT [PMID 28537708, 32406909]; CTSL [PMID 23968587, 32406909]; GSTO1 [PMID 16930657, 32406909]; PNP [PMID 12928150, 19248796, 32406909]; SLCO1B1 [PMID 16479312, 32406909].
SPIDR is affected by 17beta-hydroxy-5alpha-androstan-3-one [PMID 29581250]; 4,4'-sulfonyldiphenol [PMID 31601247]; 5-aza-2'-deoxycytidine [PMID 23300844]; Aflatoxin B2 alpha [PMID 30157460]; Arsenic [PMID 25304211]; Delta(9)-tetrahydrocannabinol [PMID 18454173]; FR900359 [PMID 37730182]; N(alpha)-methyl-L-tryptophan [PMID 31054353]; Vitamin E [PMID 19244175]; acrolein [PMID 32699268]; aflatoxin B1 [PMID 21641981, 27153756, 30157460]; alpha-pinene [PMID 32699268]; aristolochic acid A [PMID 33212167]; arsenite(3-) [PMID 32406909]; benzo[a]pyrene [PMID 21632981, 26238291, 30157460]; benzo[a]pyrene diol epoxide I [PMID 26238291]; benzo[e]pyrene [PMID 30157460]; bisphenol A [PMID 31601247]; bisphenol F [PMID 31601247]; cisplatin [PMID 23300844, 27392435]; cyclosporin A [PMID 27989131]; fulvestrant [PMID 31601247]; methapyrilene [PMID 30157460]; nickel atom [PMID 24768652, 25583101]; ozone [PMID 32699268].
SPIDR is affected by paracetamol [PMID 21420995, 29067470]; sodium arsenite [PMID 29319823]; volatile organic compound [PMID 32699268].
SPIDR is in a complex with G3BP1.